Organism: Rhizobium rhizogenes (strain K84 / ATCC BAA-868) (Agrobacterium radiobacter)

Sub-pathway: pyridoxal 5'-phosphate from pyridoxamine 5'-phosphate
Step 1 of 1: Pyridoxine/pyridoxamine 5'-phosphate oxidase, gene pdxH (Arad_1220), UniProt B9JAN3, EC 1.4.3.5
  pyridoxamine 5'-phosphate + O2 + H2O = pyridoxal 5'-phosphate + H2O2 + NH4(+) [RHEA:15817]
  pyridoxine 5'-phosphate + O2 = pyridoxal 5'-phosphate + H2O2 [RHEA:15149]
  Cofactors: FMN
  Evidence for the pathway: by sequence model

Sub-pathway: pyridoxal 5'-phosphate from pyridoxine 5'-phosphate
Step 1 of 1: Pyridoxine/pyridoxamine 5'-phosphate oxidase, gene pdxH (Arad_1220), UniProt B9JAN3, EC 1.4.3.5
  pyridoxamine 5'-phosphate + O2 + H2O = pyridoxal 5'-phosphate + H2O2 + NH4(+) [RHEA:15817]
  pyridoxine 5'-phosphate + O2 = pyridoxal 5'-phosphate + H2O2 [RHEA:15149]
  Cofactors: FMN
  Function: Catalyzes the oxidation of either pyridoxine 5'-phosphate (PNP) or pyridoxamine 5'-phosphate (PMP) into pyridoxal 5'-phosphate (PLP).
  Evidence for the pathway: by sequence model

Pathway: pyridoxal 5'-phosphate salvage (cofactor metabolism) in Rhizobium rhizogenes (strain K84 / ATCC BAA-868) (Agrobacterium radiobacter).
